Source: MiMeDB, the Microbial Metabolites Database

Reactions (main precursor => main product)
beta-D-GlcNAc-(1->4)-Mur2Ac(oyl-L-Ala-D-isoglutaminyl-L-Lys-D-Ala-D-Ala)-di-trans,octa-cis-undecaprenyl diphosphate => beta-D-GlcNAc-(1->4)-Mur2Ac(oyl-L-Ala-D-isoglutaminyl-L-Lys-(N(6)-Gly)-D-Ala-D-Ala)-di-trans,octa-cis-undecaprenyl diphosphate; enzyme: Lipid II:glycine glycyltransferase; found in 14 microbes, among them Staphylococcus aureus, Staphylococcus saprophyticus, Staphylococcus haemolyticus, Staphylococcus epidermidis; source RHEA

Reaction type: Incorporation of amino acid(s)